# IKBKG (inhibitor of nuclear factor kappa B kinase regulatory subunit gamma)

Organism: Homo sapiens
Source: CollecTRI2
Regulator class: candidate transcription cofactor
Content: signed links from curated resources and from text mining of abstracts (ExTRI2); counts in brackets are statements of an increase or a decrease

Activated targets (64):
- MAVS (mitochondrial antiviral signaling protein): ExTRI2; PMID 23028469
- GCLC (glutamate-cysteine ligase catalytic subunit): ExTRI2; PMID 21874259
- IL12B (interleukin 12B): ExTRI2 (4 up, 1 down); PMID 22236433, 16818673, 22156202
- NOD2 (nucleotide binding oligomerization domain containing 2): ExTRI2; PMID 35652821
- CHUK (component of inhibitor of nuclear factor kappa B kinase complex): ExTRI2; PMID 19278579
- MAPK1 (mitogen-activated protein kinase 1): ExTRI2; PMID 28951128
- IRF7 (interferon regulatory factor 7): ExTRI2; PMID 17468758
- IL2 (interleukin 2): ExTRI2 (5 up, 1 down); PMID 12884855, 18207244, 28235866, 22513115
- IFNG (interferon gamma): ExTRI2; PMID 15384045
- IL1B (interleukin 1 beta): ExTRI2 (3 up, 0 down); PMID 36326277
- IDO1 (indoleamine 2,3-dioxygenase 1): ExTRI2; PMID 17483297
- ASAP1 (ArfGAP with SH3 domain, ankyrin repeat and PH domain 1): ExTRI2; PMID 18685082
- MAPK14 (mitogen-activated protein kinase 14): ExTRI2; PMID 16227629
- CD40LG (CD40 ligand): ExTRI2; PMID 16228229
- MAPK8 (mitogen-activated protein kinase 8): ExTRI2; PMID 16227629
- TLR2 (toll like receptor 2): ExTRI2; PMID 35652821
- IKBKB (inhibitor of nuclear factor kappa B kinase subunit beta): ExTRI2 (3 up, 0 down); PMID 25866210, 37607059, 22633953, 16126728, 23506214
- TP73 (tumor protein p73): ExTRI2; PMID 19763917
- MYD88 (MYD88 innate immune signal transduction adaptor): ExTRI2; PMID 35652821
- BCL2 (BCL2 apoptosis regulator): ExTRI2 (2 up, 0 down); PMID 32515250
- ZC3H12A (zinc finger CCCH-type containing 12A): ExTRI2; PMID 24270572
- CXCL3 (C-X-C motif chemokine ligand 3): ExTRI2; PMID 16771850
- MMP9 (matrix metallopeptidase 9): ExTRI2; PMID 28402272
- BIRC2 (baculoviral IAP repeat containing 2): ExTRI2; PMID 17932497
- OCLN (occludin): ExTRI2; PMID 26347470
- RELB (RELB proto-oncogene, NF-kB subunit): ExTRI2 (2 up, 0 down); PMID 20353939
- BCLAF1 (BCL2 associated transcription factor 1): ExTRI2; PMID 26794446
- RHOA (ras homolog family member A): ExTRI2 (4 up, 1 down); PMID 24240172, 26268269, 29199510, 29377108
- CXCR4 (C-X-C motif chemokine receptor 4): ExTRI2; PMID 21383699, 28402272
- TRAF4 (TNF receptor associated factor 4): ExTRI2; PMID 12354113
- TBK1 (TANK binding kinase 1): ExTRI2 (5 up, 0 down); PMID 29125880, 23951545, 26611359
- MYC (MYC proto-oncogene, bHLH transcription factor): ExTRI2; PMID 20970423
- TNFSF10 (TNF superfamily member 10): ExTRI2 (3 up, 0 down); PMID 11557763
- PRDM1 (PR/SET domain 1): ExTRI2; PMID 27435916
- IL6 (interleukin 6): ExTRI2 (3 up, 0 down); PMID 28515148, 28993958, 12221085, 24012418
- PML (PML nuclear body scaffold): ExTRI2 (2 up, 0 down); PMID 28515148
- MAP3K14 (mitogen-activated protein kinase kinase kinase 14): ExTRI2; PMID 24497610
- ISG15 (ISG15 ubiquitin like modifier): ExTRI2; PMID 22753500
- NFKB2 (nuclear factor kappa B subunit 2): ExTRI2; PMID 21131783
- NLRP3 (NLR family pyrin domain containing 3): ExTRI2 (3 up, 0 down); PMID 25686493, 35652821, 28878677
- IRS1 (insulin receptor substrate 1): ExTRI2; PMID 16754954
- BIRC3 (baculoviral IAP repeat containing 3): ExTRI2 (2 up, 0 down); PMID 17932497, 20353939, 19223549
- CD274 (CD274 molecule): ExTRI2 (2 up, 0 down); PMID 34301812
- CAV1 (caveolin 1): ExTRI2; PMID 18077459
- PSMB9 (proteasome 20S subunit beta 9): ExTRI2; PMID 22711534
- MAP3K8 (mitogen-activated protein kinase kinase kinase 8): ExTRI2; PMID 26215868
- VEGFA (vascular endothelial growth factor A): ExTRI2; PMID 36233006
- NISCH (nischarin): ExTRI2; PMID 33649389
- IRF1 (interferon regulatory factor 1): ExTRI2; PMID 22711534
- CCND1 (cyclin D1): ExTRI2 (3 up, 0 down); PMID 32515250, 21115542
- OPA1 (OPA1 mitochondrial dynamin like GTPase): ExTRI2, GOA (5 up, 0 down); PMID 31705926
- IRF3 (interferon regulatory factor 3): ExTRI2 (3 up, 0 down); PMID 17468758, 19854139, 28939760
- CXCL8 (C-X-C motif chemokine ligand 8): ExTRI2 (4 up, 0 down); PMID 36782312, 21623862, 20353939
- RELA (RELA proto-oncogene, NF-kB subunit): ExTRI2 (2 up, 1 down); PMID 37292767, 18550535, 35835332
- IFNB1 (interferon beta 1): ExTRI2 (5 up, 0 down); PMID 31905881, 27984784, 30944180, 24920812
- CCL20 (C-C motif chemokine ligand 20): ExTRI2; PMID 16409294
- TRPC1 (transient receptor potential cation channel subfamily C member 1): ExTRI2; PMID 12855710
- PLAU (plasminogen activator, urokinase): ExTRI2; PMID 28402272
- SERPINE1 (serpin family E member 1): ExTRI2; PMID 28402272
- REL (REL proto-oncogene, NF-kB subunit): ExTRI2; PMID 15578091
- BCL2L1 (BCL2 like 1): ExTRI2 (2 up, 0 down); PMID 32515250
- MAP3K7 (mitogen-activated protein kinase kinase kinase 7): ExTRI2; PMID 21606198
- IFNA1 (interferon alpha 1): ExTRI2 (5 up, 1 down); PMID 22901541, 35436639, 22901534, 22718831
- IKBKE (inhibitor of nuclear factor kappa B kinase subunit epsilon): ExTRI2 (2 up, 0 down); PMID 35289316, 29125880

Repressed targets (27):
- BBC3 (BCL2 binding component 3): ExTRI2; PMID 17184772
- CDKN1A (cyclin dependent kinase inhibitor 1A): ExTRI2; PMID 25608711
- RIPK3 (receptor interacting serine/threonine kinase 3): ExTRI2; PMID 34153072
- CCR2 (C-C motif chemokine receptor 2): ExTRI2; PMID 33428904
- HOTAIR (HOX transcript antisense RNA): ExTRI2 (1 up, 1 down); PMID 27367027
- PTEN (phosphatase and tensin homolog): ExTRI2; PMID 17184772
- IGKV1-27 (immunoglobulin kappa variable 1-27): ExTRI2; PMID 21220427
- CXCL2 (C-X-C motif chemokine ligand 2): ExTRI2 (1 up, 1 down); PMID 14691250, 18550535
- RIPK1 (receptor interacting serine/threonine kinase 1): ExTRI2; PMID 27122117
- TNFRSF14 (TNF receptor superfamily member 14): ExTRI2 (0 up, 2 down); PMID 19635861, 21115542
- FOS (Fos proto-oncogene, AP-1 transcription factor subunit): ExTRI2 (1 up, 1 down); PMID 24386331, 1437149, 1900458, 12221085
- CCL11 (C-C motif chemokine ligand 11): ExTRI2; PMID 25783477
- ADIPOQ (adiponectin, C1Q and collagen domain containing): ExTRI2; PMID 24040321
- PPARG (peroxisome proliferator activated receptor gamma): ExTRI2 (0 up, 2 down); PMID 18422969, 18216263
- CXCL10 (C-X-C motif chemokine ligand 10): ExTRI2; PMID 18550535
- RAG1 (recombination activating 1): ExTRI2; PMID 34965965
- MMP2 (matrix metallopeptidase 2): ExTRI2; PMID 30737368
- BAX (BCL2 associated X, apoptosis regulator): ExTRI2; PMID 17184772
- RAG2 (recombination activating 2): ExTRI2; PMID 34965965
- NFKBIA (NFKB inhibitor alpha): ExTRI2; PMID 17244613, 11444880
- ALB (albumin): ExTRI2; PMID 17570222
- RBPJ (recombination signal binding protein for immunoglobulin kappa J region): ExTRI2; PMID 27435916
- COL1A2 (collagen type I alpha 2 chain): ExTRI2; PMID 12393755
- TIMP1 (TIMP metallopeptidase inhibitor 1): ExTRI2; PMID 30737368
- PTGS2 (prostaglandin-endoperoxide synthase 2): ExTRI2 (1 up, 1 down); PMID 20195390, 19423159
- CCL5 (C-C motif chemokine ligand 5): ExTRI2 (0 up, 2 down); PMID 18550535, 25783477, 12221085
- PPARA (peroxisome proliferator activated receptor alpha): ExTRI2; PMID 18216263

Targets with no sign in the literature, given a positive sign by the database's default rules (19):
- PTX3 (pentraxin 3): ExTRI2; PMID 12221085
- RIPK2 (receptor interacting serine/threonine kinase 2): ExTRI2; PMID 19693652
- GJA1 (gap junction protein alpha 1): ExTRI2; PMID 18297686
- CYLD (CYLD lysine 63 deubiquitinase): ExTRI2; PMID 15870263
- JUNB (JunB proto-oncogene, AP-1 transcription factor subunit): ExTRI2; PMID 12221085
- HPS3 (HPS3 biogenesis of lysosomal organelles complex 2 subunit 1): ExTRI2; PMID 35126127
- F8 (coagulation factor VIII): ExTRI2; PMID 8004094
- NUP62 (nucleoporin 62): ExTRI2; PMID 38114471
- CSF2 (colony stimulating factor 2): ExTRI2; PMID 12221085
- SHARPIN (SHANK associated RH domain interactor): ExTRI2; PMID 21709223
- YAP1 (Yes1 associated transcriptional regulator): ExTRI2; PMID 27979976
- G6PD (glucose-6-phosphate dehydrogenase): ExTRI2; PMID 10087442
- RAC1 (Rac family small GTPase 1): ExTRI2; PMID 19327867
- B2M (beta-2-microglobulin): ExTRI2; PMID 12221085
- IL1A (interleukin 1 alpha): ExTRI2; PMID 12221085
- FAS (Fas cell surface death receptor): ExTRI2; PMID 31815628, 12221085
- PRAP1 (proline rich acidic protein 1): ExTRI2; PMID 21383699
- KRT4 (keratin 4): ExTRI2; PMID 18511905
- IL11 (interleukin 11): ExTRI2; PMID 12221085
